Organism: Homo sapiens
Source: OmniPath curated transcription factor targets

Targets, with the resources that list them (1):
- MDM2 (MDM2 proto-oncogene): CollecTRI, SIGNOR; PMID 27524244

Transcription factor: SRSF2 (serine and arginine rich splicing factor 2)
